Chondroitin Sulfates
Homo sapiens, Comparative Toxicogenomics Database, MeSH D002809

Chondroitin Sulfates analog binds to protein:
- FGF10, FGF2, HBEGF, MDK, PTN (PMID 12221095)

Chondroitin Sulfates analog results in increased cleavage of protein:
- C3, C5 (PMID 18434646)

Chondroitin Sulfates analog results in increased activity of protein:
- F12, KLKB1 (PMID 18434646)

Chondroitin Sulfates binds to protein:
- CCL2 (PMID 16385517)

Chondroitin Sulfates results in increased expression of protein:
- TNFRSF11B (PMID 17996099)

Chondroitin Sulfates results in decreased expression of mRNA:
- TNFSF11 (PMID 17996099)

Interactions in context:
- ARSB protein results in decreased abundance of Chondroitin Sulfates (PMID 29794138)
- [Chondroitin Sulfates binds to Dermatan Sulfate] which binds to BDNF protein (PMID 15385557)
- [Hyaluronic Acid co-treated with Chondroitin Sulfates] inhibits the reaction [[Ascorbic Acid co-treated with ferrous sulfate] results in increased activity of CASP3 protein] (PMID 17879260)
- [Hyaluronic Acid co-treated with Chondroitin Sulfates] inhibits the reaction [[Ascorbic Acid co-treated with ferrous sulfate] results in increased expression of CASP3 mRNA] (PMID 17879260)
- [Hyaluronic Acid co-treated with Chondroitin Sulfates] inhibits the reaction [[Ascorbic Acid co-treated with ferrous sulfate] results in increased activity of CASP7 protein] (PMID 17879260)
- [Hyaluronic Acid co-treated with Chondroitin Sulfates] inhibits the reaction [[Ascorbic Acid co-treated with ferrous sulfate] results in increased expression of CASP7 mRNA] (PMID 17879260)
- Chondroitin Sulfates inhibits the reaction [CTSB protein results in increased degradation of CXCL10 protein] (PMID 25833952)
- Chondroitin Sulfates inhibits the reaction [CTSB protein results in increased degradation of CXCL11 protein] (PMID 25833952)
- Chondroitin Sulfates inhibits the reaction [CTSB protein results in increased degradation of CXCL9 protein] (PMID 25833952)
- Chondroitin Sulfates promotes the reaction [CTSB protein results in increased cleavage of benzyloxycarbonyl-phenylalanylarginine-4-methylcoumaryl-7-amide] (PMID 25833952)
- Chondroitin Sulfates inhibits the reaction [CTSK protein results in increased degradation of CXCL10 protein] (PMID 25833952)
- Chondroitin Sulfates promotes the reaction [CTSK protein results in increased cleavage of benzyloxycarbonyl-phenylalanylarginine-4-methylcoumaryl-7-amide] (PMID 25833952)
- Chondroitin Sulfates promotes the reaction [CTSK protein results in increased cleavage of CXCL1 protein] (PMID 25833952)
- Chondroitin Sulfates promotes the reaction [CTSK protein results in increased cleavage of CXCL2 protein] (PMID 25833952)
- Chondroitin Sulfates promotes the reaction [CTSK protein results in increased cleavage of CXCL3 protein] (PMID 25833952)
- Chondroitin Sulfates inhibits the reaction [CTSL protein results in increased degradation of CXCL10 protein] (PMID 25833952)
- Chondroitin Sulfates inhibits the reaction [CTSL protein results in increased degradation of CXCL11 protein] (PMID 25833952)
- Chondroitin Sulfates promotes the reaction [CTSL protein results in increased cleavage of benzyloxycarbonyl-phenylalanylarginine-4-methylcoumaryl-7-amide] (PMID 25833952)
- Chondroitin Sulfates promotes the reaction [CTSL protein results in increased cleavage of CXCL1 protein] (PMID 25833952)
- Chondroitin Sulfates promotes the reaction [CTSL protein results in increased cleavage of CXCL2 protein] (PMID 25833952)
- Chondroitin Sulfates inhibits the reaction [CTSS protein results in increased degradation of CXCL10 protein] (PMID 25833952)
- Chondroitin Sulfates promotes the reaction [CTSS protein results in increased cleavage of benzyloxycarbonyl-phenylalanylarginine-4-methylcoumaryl-7-amide] (PMID 25833952)
- Chondroitin Sulfates promotes the reaction [CTSS protein results in increased cleavage of CXCL1 protein] (PMID 25833952)
- Chondroitin Sulfates promotes the reaction [CTSS protein results in increased cleavage of CXCL2 protein] (PMID 25833952)
- [Chondroitin Sulfates binds to Dermatan Sulfate] which binds to FGF10 protein (PMID 15385557)
- [Chondroitin Sulfates binds to Dermatan Sulfate] which binds to FGF2 protein (PMID 15385557)
- [Chondroitin Sulfates binds to Dermatan Sulfate] which binds to GDNF protein (PMID 15385557)
- [Chondroitin Sulfates binds to Dermatan Sulfate] which binds to HBEGF protein (PMID 15385557)
- [Glucosamine co-treated with Chondroitin Sulfates co-treated with IL1B protein] results in decreased expression of NOS2 protein (PMID 17605605)
- [Glucosamine co-treated with Chondroitin Sulfates co-treated with IL1B protein] results in decreased expression of PTGES protein (PMID 17605605)
- [Glucosamine co-treated with Chondroitin Sulfates co-treated with IL1B protein] results in decreased expression of PTGS2 protein (PMID 17605605)
- [Glucosamine co-treated with Chondroitin Sulfates co-treated with IL1B protein] results in increased expression of TIMP3 mRNA (PMID 17605605)
- [Glucosamine co-treated with Chondroitin Sulfates] inhibits the reaction [IL1B protein results in increased secretion of Dinoprostone] (PMID 17605605)
- [Glucosamine co-treated with Chondroitin Sulfates] inhibits the reaction [IL1B protein results in increased secretion of Nitrites] (PMID 17605605)
- TNFAIP6 protein promotes the reaction [ITIH1 protein binds to Chondroitin Sulfates] (PMID 25561734)
- [Chondroitin Sulfates binds to Dermatan Sulfate] which binds to MDK protein (PMID 15385557)
- [Glucosamine co-treated with Chondroitin Sulfates] results in decreased expression of MMP3 mRNA (PMID 20110869)
- [Glucosamine co-treated with Chondroitin Sulfates] results in decreased secretion of MMP3 protein (PMID 20110869)
- [Hyaluronic Acid co-treated with Chondroitin Sulfates] inhibits the reaction [[Ascorbic Acid co-treated with ferrous sulfate] results in increased activity of NFKB1 protein] (PMID 17879260)
- [Hyaluronic Acid co-treated with Chondroitin Sulfates] inhibits the reaction [[Ascorbic Acid co-treated with ferrous sulfate] results in decreased expression of NFKBIA protein] (PMID 17879260)
- Chondroitin Sulfates promotes the reaction [PDGFB protein results in increased phosphorylation of and results in increased activity of PDGFRB protein] (PMID 16945567)
- Genistein inhibits the reaction [Chondroitin Sulfates promotes the reaction [PDGFB protein results in increased phosphorylation of and results in increased activity of PDGFRB protein]] (PMID 16945567)
- [Chondroitin Sulfates binds to Dermatan Sulfate] which binds to PTN protein (PMID 15385557)
- PTPN11 protein binds to Chondroitin Sulfates (PMID 29794138)
- [Hyaluronic Acid co-treated with Chondroitin Sulfates] inhibits the reaction [[Ascorbic Acid co-treated with ferrous sulfate] results in increased activity of RELA protein] (PMID 17879260)
- [Glucosamine co-treated with Chondroitin Sulfates] results in decreased expression of TNF (PMID 20110869)
- [Chondroitin Sulfates co-treated with Cholecalciferol] results in increased expression of TNFRSF11B mRNA (PMID 17996099)
- [Chondroitin Sulfates co-treated with Cholecalciferol] results in increased expression of TNFRSF11B protein (PMID 17996099)
- [Chondroitin Sulfates co-treated with Glucosamine co-treated with Cholecalciferol] results in increased expression of TNFRSF11B mRNA (PMID 17996099)
- [Chondroitin Sulfates co-treated with Glucosamine co-treated with Cholecalciferol] results in increased expression of TNFRSF11B protein (PMID 17996099)
- [Chondroitin Sulfates co-treated with Glucosamine] results in increased expression of TNFRSF11B mRNA (PMID 17996099)
- [Chondroitin Sulfates co-treated with Glucosamine] results in increased expression of TNFRSF11B protein (PMID 17996099)
- [Chondroitin Sulfates co-treated with Glucosamine] inhibits the reaction [Cholecalciferol results in increased expression of TNFSF11 mRNA] (PMID 17996099)
- Chondroitin Sulfates inhibits the reaction [Cholecalciferol results in increased expression of TNFSF11 mRNA] (PMID 17996099)
- Chondroitin Sulfates inhibits the reaction [Glucosamine results in increased expression of TNFSF11 mRNA] (PMID 17996099)
- [Chondroitin Sulfates binds to Dermatan Sulfate] which binds to VEGFA protein (PMID 15385557)

Effects on cell and tissue processes:
- [Hyaluronic Acid co-treated with Chondroitin Sulfates] inhibits the reaction [[Ascorbic Acid co-treated with ferrous sulfate] results in decreased cell growth], in Skin, Cell Line (PMID 17879260)
- [Hyaluronic Acid co-treated with Chondroitin Sulfates] inhibits the reaction [[Ascorbic Acid co-treated with ferrous sulfate] results in decreased glutathione biosynthetic process], in Skin, Cell Line (PMID 17879260)
- [Hyaluronic Acid co-treated with Chondroitin Sulfates] inhibits the reaction [[Ascorbic Acid co-treated with ferrous sulfate] results in increased lipid catabolic process], in Skin, Cell Line (PMID 17879260)
- [Hyaluronic Acid co-treated with Chondroitin Sulfates] inhibits the reaction [[Ascorbic Acid co-treated with ferrous sulfate] results in increased positive regulation of NF-kappaB transcription factor activity], in Skin, Cell Line (PMID 17879260)
- [Hyaluronic Acid co-treated with Chondroitin Sulfates] inhibits the reaction [[Ascorbic Acid co-treated with ferrous sulfate] results in decreased superoxide dismutase activity], in Skin, Cell Line (PMID 17879260)
